# Protein OSCP1 (gene OSCP1, UniProt Q8WVF1, HMDBP09065, locus 1p34.3); also called Organic solute transport protein 1, Oxidored-nitro domain-containing protein 1, hOSCP1

Organism: Homo sapiens
Location: Basal cell membrane
General function: Involved in transport
Specific function: May be involved in drug clearance in the placenta
Domains: Oscp1 (PF10188)

## Associated metabolites
Sodium

## References
PMID 14702039, PMID 15489334, PMID 16710414, PMID 12819961, PMID 16006562